Budding Yeast Cell Cycle 2009 (SBML model, repository sybila/bn-ck-analysis)

Publication: PMID 19185585

Abstract The budding yeast Saccharomyces cerevisiae is a model organism that is commonly used to investigate control of the eukaryotic cell cycle. Moreover, because of the extensive experimental data on wild type and mutant phenotypes, it is also particularly suitable for mathematical modelling and analysis. Here, I present a new Boolean model of the budding yeast cell cycle. This model is consistent with a wide range of wild type and mutant phenotypes and shows remarkable robustness against perturbations, both to reaction times and the states of component genes/proteins. Because of its simple logical nature, the model is suitable for sub-network analysis, which can be used to identify a four node core regulatory circuit underlying cell cycle regulation. Sub-network analysis can also be used to identify key sub-dynamics that are essential for viable cell cycle control, as well as identifying the sub-dynamics that are most variable between different mutants.

Compartments: cytosol

Species
- Swi5: symbol S_1; initial 0; levels 0-1. Transcriptional factor SWI5 (Saccharomyces cerevisiae) UniProt ID: P08153
- B: symbol S_2; initial 0; levels 0-1. Bud Growth-- a cell cycle event (from the Budding Yeast Cell Cycle 2009)
- Cdc20: symbol S_3; initial 0; levels 0-1. APC/C activator protein CDC20 (Saccharomyces cerevisiae)
- CD: symbol S_4; initial 0; levels 0-1. Cell Division-- a cell cycle event (from Budding Yeast Cell Cycle 2009)
- Yhp1: symbol S_5; initial 0; levels 0-1. Homeobox protein Yhp1p [
- Clb5: symbol S_6; initial 0; levels 0-1. S-phase entry cyclin-5 (Saccharomyces cerevisiae) UniProt ID: P30283
- Cdc14: symbol S_7; initial 0; levels 0-1. Tyrosine-protein phosphatase CDC14 (Saccharomyces cerevisiae) UniProt ID: Q00684
- S: symbol S_8; initial 0; levels 0-1. DNA synthesis-- a cell cycle event (from the Budding Yeast Cell Cycle 2009)
- CKI: symbol S_9; initial 0; levels 0-1. cyclin-dependent kinase inhibitors UniProt AccessionID: P21268
- Clb2: symbol S_10; initial 0; levels 0-1. Clb2p [Saccharomyces cerevisiae S288c]
- M: symbol S_11; initial 0; levels 0-1. Entry into mitosis-- a cell cycle event (from Budding Yeast Cell Cycle 2009)
- SFF: symbol S_12; initial 0; levels 0-1. Represents the yeast cell cycle transcription factor: Swi Five Factor [1]. Transcript factor complex including: Fkh2 and Ndd1 [2] Nuclear division defective protein 1 Uniprot AccessionID: Q08887 Fork head protein homolog 2 UniProt AccessionID: P4
- SMBF: symbol S_13; initial 0; levels 0-1. Budding Yeast Cell Cycle 2009 includes: two transcription factor complexes (Swi6-Swi4) and MBF (Swi6-Mbp1) (Swi6) UniProt AccessionID: P09959 MBF (Mbp1)
- Cdh1: symbol S_14; initial 0; levels 0-1. PC/C activator protein CDH1 (Saccharomyces cerevisiae) UniProt ID: P53197
- Cln2: symbol S_15; initial 0; levels 0-1. Cln2p [Saccharomyces cerevisiae S288c]
- MEN: symbol S_16; initial 0; levels 0-1. This node represents the MEN (miototic exit network) [1]. A mitotic pathway [2]
- FEAR: symbol S_17; initial 0; levels 0-1. This node represents the FEAR Network [1]. Cdc fourteen early anaphase release-- a mitotic pathway (from Budding Yeast Cell Cycle 2009) [2]
- Cln3: symbol S_18; initial 0; levels 0-1. G1/S-specific cyclin CLN3 (Saccharomyces cerevisiae)

Logical rules
- Swi5: level 1 if S_12 = 1 and not (S_10 = 1) or S_7 = 1 and S_12 = 1; otherwise 0
   inputs: SFF (activates), Cdc14 (activates), Clb2 (inhibits)
   SFF activates Swi5 [1, 2, 3]. Cdc14 activates Swi5 [1, 5]. Clb2 ihhibits Swi5 [1, 4].
- B: level 1 if S_6 = 1 and not (S_4 = 1) or S_2 = 1 and not (S_4 = 1) or S_15 = 1 and not (S_4 = 1); otherwise 0
   inputs: CD (inhibits), Cln2 (activates), B (activates), Clb5 (activates)
   Cln2 positively regulates B [1]. Clb5 positively regulates B [1]. B positively regulates B [1]. CD negatively regulates B [1].
- Cdc20: level 1 if S_11 = 1 and S_12 = 1 and S_10 = 1; otherwise 0
   inputs: SFF (activates), M (activates), Clb2 (activates)
   M positively regulates Cdc20 [1]. Clb2 positively regulates Cdc20 [1, 4]. SFF activates Cdc20 [1, 2, 3].
- CD: level 1 if S_11 = 1 and S_7 = 1 and S_17 = 1 and not (S_4 = 1); otherwise 0
   inputs: CD (inhibits), M (activates), Cdc14 (activates), FEAR (activates)
   M positively regulates CD [1, 2]. FEAR positively regulates CD [1, 2]. Cdc14 positively regulates CD [1, 2]. CD negatively regulates itself [1]
- Yhp1: level 1 if S_13 = 1; otherwise 0
   inputs: SMBF (activates)
   Yhp1 is positively regulates by S_MBF [1, 2, 3, 4].
- Clb5: level 1 if S_13 = 1 and (not (S_3 = 1) and not (S_9 = 1) or not (S_3 = 1)); otherwise 0
   inputs: Cdc20 (inhibits), CKI (inhibits), SMBF (activates)
   S_MBF positively regulates Clb5 [1]. Cdc20 negatively regulates Clb5 [1, 2]. CKI negatively regulates Clb5 [1, 3].
- Cdc14: level 1 if S_17 = 1 and S_16 = 1; otherwise 0
   inputs: MEN (activates), FEAR (activates)
   Cdc14 is positively regulates by FEAR and MEN [1, 2, 3].
- S: level 1 if S_10 = 1 and not (S_4 = 1) or S_6 = 1 and not (S_4 = 1) or S_8 = 1 and not (S_4 = 1); otherwise 0
   inputs: CD (inhibits), Clb2 (activates), Clb5 (activates), S (activates)
   S positively regulates itself [1]. Clb2 positively regulates S [1, 2, 3]. Clb5 positively regulates S [1]. CD inhibits S [1].
- CKI: level 1 if S_1 = 1 and not (S_10 = 1 or S_6 = 1 or S_15 = 1) or S_9 = 1 and not (S_10 = 1 or S_6 = 1 or S_15 = 1) or S_7 = 1 and S_1 = 1; otherwise 0
   inputs: Swi5 (activates), CKI (activates), Cdc14 (activates), Cln2 (inhibits), Clb2 (inhibits), Clb5 (inhibits)
   CKI positively regulates itself [1]. Cdc14 positively regulates CKI [1, 2]. Swi5 positively regulates CKI [1, 2, 3].
- Clb2: level 1 if S_10 = 1 and (not (S_3 = 1) or not (S_14 = 1)) and S_12 = 1 and not (S_9 = 1) or S_2 = 1 and (not (S_3 = 1) or not (S_14 = 1)) and not (S_9 = 1); otherwise 0
   inputs: Cdc20 (inhibits), SFF (activates), CKI (inhibits), B (activates), Cdh1 (inhibits), Clb2 (activates)
   B positively regulates Clb2 [1]. SFF positively regulates Clb2 [1, 2, 3, 4]. Clb2 positively regulates itself [1]. Cdc20 inhibits Clb2 [1, 5, 6, 7].  Cdh1 inhibits Clb2 [1, 5, 6, 7]. CKI inhibits Clb2 [1, 8].
- M: level 1 if S_8 = 1 and S_10 = 1 and not (S_4 = 1) or S_11 = 1 and not (S_4 = 1); otherwise 0
   inputs: CD (inhibits), M (activates), Clb2 (activates), S (activates)
   Clb2 positively regulates M [1, 2, 3, 4]. S positively regulates M [1]. M positively regulates itself [1]. CD negatively regulates M [1].
- SFF: level 1 if S_10 = 1 and S_12 = 1 or S_2 = 1 and (not (S_14 = 1) or not (S_3 = 1)) and not (S_9 = 1); otherwise 0
   inputs: Cdc20 (inhibits), SFF (activates), CKI (inhibits), B (activates), Cdh1 (inhibits), Clb2 (activates)
   B positively regulates SFF [1]. Clb2 positively regulates SFF [1, 2, 3]. SFF positively regulates itself [1]. Cdc20 inhibits SFF [1]. Cdh1 inhibits SFF [1]. CKI inhibits SFF [1].
- SMBF: level 1 if S_18 = 1 and not (S_10 = 1) or S_15 = 1 and not (S_10 = 1) or S_13 = 1 and not (S_10 = 1); otherwise 0
   inputs: Cln3 (activates), Cln2 (activates), Clb2 (inhibits), SMBF (activates)
   Cln3 or Cln2 can activate S/MBF [1]. S_MBF positively regulates itself [1]. Clb2 negatively regulates S_MBF [1, 2].
- Cdh1: level 1 if S_7 = 1 or not (S_7 = 1 or S_15 = 1 or S_10 = 1 or S_6 = 1); otherwise 0
   inputs: Cdc14 (activates), Cln2 (inhibits), Clb2 (inhibits), Clb5 (inhibits)
   Cdc14 activates Cdh1 [1, 3]. Clb2 inhibits Cdh1 [1]. Clb5 inhibits Cdh1 [1, 2]. Cln2 inhibits Cdh1 [1, 2].
- Cln2: level 1 if S_13 = 1; otherwise 0
   inputs: SMBF (activates)
   S_MBF positively regulates Cln2 [1]
- MEN: level 1 if S_17 = 1 and S_10 = 1; otherwise 0
   inputs: FEAR (activates), Clb2 (activates)
   Clb2 positively regulates MEN [1, 2, 3, 4]. FEAR positively regulates MEN [1].
- FEAR: level 1 if S_3 = 1; otherwise 0
   inputs: Cdc20 (activates)
   Cdc20 positively regulates FEAR [1, 2].
- Cln3: level 1 if not (S_5 = 1); otherwise 0
   inputs: Yhp1 (inhibits)
   Yhp1 inhibits Cln3 [1]